Pathway figure: Monitoring Hippo Signaling Pathway Activity Using a Luciferase-based Large Tumor Suppressor (LATS) Biosensor
Paper: Monitoring Hippo Signaling Pathway Activity Using a Luciferase-based Large Tumor Suppressor (LATS) Biosensor. Taha Azad, et al. J Vis Exp. 2018;(139):58416. PMC6235178
Text mining of the figure suggests these Homo sapiens genes: YWHAQ, TNFSF14

Caption: Using a similar approach, we recently developed a new LATS-BS by fusing NLuc to 15 aa of YAP surrounding the LATS phosphorylation site at S127 (YAP15) and CLuc with 14-3-3. The full-length YAP protein was not used, to avoid confounding signals by post-translational modifications of YAP (e.g., phosphorylation at other sites and ubiquitination) by other upstream regulators. The LATS-BS presented here can non-invasively monitor Hippo signaling activity both in vitro in living cells and in vivo in mice (). Here, we describe a detailed protocol for measuring LATS kinase activity in vitro using the LATS-BS. First, we show how the LATS-BS can be used to investigate the effect of an overexpressed protein on LATS activity. Then, we show how the biosensor can be used to monitor the activity of the Hippo pathway after treatment with agents regulating the Hippo pathway. This protocol could be used to identify and characterize signaling pathways or stimuli regulating LATS kinase activity.
